Pathway figure: Molecular Mechanisms of Cellular Injury and Role of Toxic Heavy Metals in Chronic Kidney Disease
Paper: Molecular Mechanisms of Cellular Injury and Role of Toxic Heavy Metals in Chronic Kidney Disease. Manish Mishra, et al. Int J Mol Sci. 2022 Oct;23(19):11105. PMC9569673, F2

Caption: Process of carbamylation. Carbamylation occurs through two primary pathways that converge due to the spontaneous reactivity of isocyanate with lysine residues and the N-termini of nascent polypeptides. The first and predominant pathway is the spontaneous dissociation of urea to cyanate and ammonia. The second pathway is the conversion of thiocyanate and hydrogen peroxide to cyanate under the action of myeloperoxidase. Once cyanate is formed, it is converted into isocyanate, and the spontaneous and irreversible process of carbamylation commences. MPO, myeloperoxidase.
